Causal activity model. Organism: Homo sapiens.

1. acid sphingomyelin phosphodiesterase activity, enabled by SMPD1 [direct assay: PMID 17303575]
   sphingomyelin (located in endolysosomal intralumenal vesicle membrane) => N-acylsphingosine (located in endolysosomal intralumenal vesicle membrane) + choline phosphate(1-) (located in endolysosome lumen) [PMID 17303575]
   occurs in: endolysosome lumen [PMID 27498570]
   part of: sphingomyelin catabolic process [PMID 20807762]
2. lipid chaperone activity, enabled by PSAP [direct assay: PMID 29692406]
   N-acylsphingosine (located in endolysosomal intralumenal vesicle membrane) => N-acylsphingosine (located in endolysosomal intralumenal vesicle membrane) [PMID 29692406]
   occurs in: endolysosomal intralumenal vesicle membrane [PMID 27498570]
   part of: sphingomyelin catabolic process [PMID 37337846]
3. N-acylsphingosine amidohydrolase activity, enabled by ASAH1 [direct assay: PMID 11451951]
   N-acylsphingosine (located in endolysosomal intralumenal vesicle membrane) => sphingosine(1+) (located in endolysosomal intralumenal vesicle membrane) + fatty acid anion (located in endolysosome lumen) [PMID 11451951]
   occurs in: endolysosome lumen [PMID 27498570]
   part of: sphingomyelin catabolic process [PMID 11451951]

Gene products: ASAH1, PSAP, SMPD1

Model: Endolysosomal degradation of SM enabled by SMPD1 Hsap